Reactions and enzymes of one metabolic pathway
- 3'-demethylstaurosporine O-methyltransferase (EC 2.1.1.139): S-adenosyl-L-methionine + 3'-demethylstaurosporine = S-adenosyl-L-homocysteine + staurosporine
   note: natural substrates
   ids: KEGG R05757; MetaCyc 2.1.1.139-RXN; BRENDA BR29466
-  (EC 2.1.1): S-adenosyl-L-methionine + 3'-O-demethyl-4'-N-demethyl-staurosporine = 3'-O-demethyl-staurosporine + S-adenosyl-L-homocysteine + H+
   note: natural substrates
   ids: MetaCyc RXN-10929
-  (EC 1.4.3); 7-chloro-L-tryptophan oxidase (EC 1.4.3.23): L-tryptophan + O2 = 2-imino-3-(indol-3-yl)propanoate + H2O2
   note: natural substrates
   ids: MetaCyc RXN-10922; BRENDA BS440306
- no enzyme assigned;  (EC 1.13.12): Chromopyrrolate + 2 Oxygen + 2 NADH + 3 H+ <=> K-252c + 2 CO2 + 3 H2O + 2 NAD+
   note: natural substrates
   ids: MetaCyc RXN-10924
-  (EC 2.4);  (EC 2.4.1): K-252c + dTDP-L-ristosamine <=> Holyrine A + dTDP
   note: natural substrates
   ids: MetaCyc RXN-10931
- no enzyme assigned: holyrine A + dioxygen + reduced two electron carrier = holyrine B + H2O + oxidized electron carrier
   note: natural substrates, generic
   ids: MetaCyc RXN-10932
- dichlorochromopyrrolate synthase (EC 1.21.98.2): 2-imino-3-(indol-3-yl)propanoate + hydrogen peroxide = N-[2-(carboxylatoamino)-1,2-bis(1H-indol-3-yl)ethyl]carbamate + H2O
   note: natural substrates
   ids: MetaCyc RXN-18167
- no enzyme assigned: holyrine B = 3'-O-demethyl-4'-N-demethyl-staurosporine + H2O
   note: natural substrates
   ids: MetaCyc RXN-10930
- no enzyme assigned: N-[2-(carboxylatoamino)-1,2-bis(1H-indol-3-yl)ethyl]carbamate + H+ = chromopyrrolate + ammonium
   note: natural substrates
   ids: MetaCyc RXN-18168
Gene names in square brackets are Swiss-Prot proteins with that EC number.

Pathway: staurosporine biosynthesis (MetaCyc pathway; reactions matched in BKMS-react)